Ectodermal dysplasia/short stature syndrome
KEGG disease H03029
Category: Congenital malformation

Ectodermal dysplasia/short stature syndrome (ECTDS) is a rare autosomal recessive ectodermal dysplasia syndrome. The clinical features comprise short stature, nail dystrophy or nail loss, marginal palmoplantar keratoderma, hypodontia, enamel hypoplasia, oral hyperpigmentation, and dysphagia. In addition, some patients have sensorineural deafness or bronchial asthma. It has been reported that mutations in GRHL2 cause this syndrome. GRHL2 encodes Grainyhead-like 2, a member of a highly conserved family of transcription factors that play essential roles during epithelial development.

Genes
  GRHL2 (grainyhead like transcription factor 2)

Classification
  Human diseases in ICD-11 classification > 20 Developmental anomalies > Multiple developmental anomalies or syndromes > LD27  Syndromes with skin or mucosal anomalies as a major feature

Cross-references
  ICD-11: LD27.0Y
  OMIM: 616029

References
  Petrof G et al. Mutations in GRHL2 result in an autosomal-recessive ectodermal Dysplasia syndrome. Am J Hum Genet 95:308-14 (2014) doi:10.1016/j.ajhg.2014.08.001
